Alzheimer’s Disease and Green Tea: Epigallocatechin-3-Gallate as a Modulator of Inflammation and Oxidative Stress
Alzheimer’s Disease and Green Tea: Epigallocatechin-3-Gallate as a Modulator of Inflammation and Oxidative Stress. Víctor Valverde-Salazar, et al. Antioxidants (Basel). 2023 Jul;12(7):1460. PMC10376369, F1

Amyloid β and tau pathology in Alzheimer’s disease. The main hallmarks of an AD brain are the accumulation of extracellular amyloid-β senile plates (1), the accumulation of intracellular neurofibrillary tangles of tau (2) and neuronal death (3). The areas in which these three features coexist are called neuritic plates (4). Amyloid precursor protein (APP) processing can take place through the amyloidogenic pathway (A), being cleaved by β-secretase (BACE), generating the sAPPβ and CTFβ fragments. The latter is subsequently processed by γ-secretase, generating Aβ42 and Aβ40, which induce amyloid β pathology in an AD brain (5) that ultimately affects neuronal homeostasis and induces cell death (6). On the contrary, in the non-amyloidogenic pathway (B), APP is cleaved by α- and γ-secretases, generating CTFα and sAPPα fragments that exert a neuroprotective function because a diminished APP conversion to Aβ and sAPPα inhibits BACE (7). On the other hand, tau is a microtubule-associated protein that establishes their structure. Post-translational modifications of tau, including phosphorylation, induce the detachment of tau and microtubule destabilization (8) and lead to tau aggregation (9). The accumulation of tau protein causes a failure of neuronal homeostasis whose final consequence is neuronal death (10).
